MNXR131553: gentisate 1,2-dioxygenase

Reaction: 4-Hydroxy-3-methyl-6-oxo-hepta-2,4-dienedioic acid = H(+) + 3-methylgentisate + O2
Mass and charge balanced.
Compounds:
- 4-Hydroxy-3-methyl-6-oxo-hepta-2,4-dienedioic acid (MNXM166377; sabiorkM:28076), C8H8O6, charge 0, SMILES CC(=CC(=O)O)C(O)=CC(=O)C(=O)O
- H(+) (MNXM1; mnx:PROTON), H, charge 1, SMILES [H+]
- 3-methylgentisate (MNXM36650; metacycM:CPD-11245), C8H7O4, charge -1, SMILES CC1=CC(O)=CC(C(=O)[O-])=C1O
- O2 (MNXM735438; chebi:15379), O2, charge 0, SMILES O=O
EC numbers: 1.13.11.4 (gentisate 1,2-dioxygenase)

The same reaction in each source database:
- SABIO-RK 12868: O2 + 3-Methylgentisate = 4-Hydroxy-3-methyl-6-oxo-hepta-2,4-dienedioic acid
